# (+)-O-methylkolavelool synthase
EC 2.1.1.347
Class: Transferases > Transferring one-carbon groups > Methyltransferases
Systematic name: S-adenosyl-L-methionine:(+)-kolavelool O-methyltransferase
Also called: Haur_2147 (locus name)

Reaction:
S-adenosyl-L-methionine + (+)-kolavelool = S-adenosyl-L-homocysteine + (+)-O-methylkolavelool

Reactions in KEGG:
S-Adenosyl-L-methionine + (+)-Kolavelool <=> S-Adenosyl-L-homocysteine + (+)-O-Methylkolavelool (R11954)

Substrates:
S-adenosyl-L-methionine; (+)-kolavelool

Products:
S-adenosyl-L-homocysteine; (+)-O-methylkolavelool

Comment:
Isolated from the bacterium Herpetosiphon aurantiacus.

Orthologs:
(+)-O-methylkolavelool synthase (K22577)

History:
EC 2.1.1.347 created 2018

References:
Nakano C et al. Identification of a new diterpene biosynthetic gene cluster that produces O-methylkolavelool in Herpetosiphon aurantiacus. Chembiochem 16:772-81 (2015) PMID:25694050
